Curated chemical-gene interactions, Comparative Toxicogenomics Database
Organism: organism not stated

The compound affects the activity of protein:
- PPARA, PPARG (PMID 16168052)

Interactions in context:
- the compound binds to and results in increased activity of PPARA protein (PMID 12401884, 17468185, 21270424)
- the compound binds to and results in increased activity of PPARG protein (PMID 12401884, 17468185, 21270424)

Compound: tesaglitazar (MeSH C501413)
